A biochemical reaction

Equation:
1-Hexadecanol + NAD+ <=> Hexadecanal + NADH + H+

Compounds:
NAD+ (C00003, C21H28N7O14P2)
NADH (C00004, C21H29N7O14P2)
H+ (C00080, H)
Hexadecanal (C00517, C16H32O)
1-Hexadecanol (C00823, C16H34O)

Substrate-product pairs:
NAD+ / NADH (RC00001)
Hexadecanal / 1-Hexadecanol (RC00087)

Pathways:
Fatty acid degradation (map00071)

This reaction is hexadecanol:NAD+ oxidoreductase.
KEGG reaction R02462

Enzymes:
hexadecanol dehydrogenase (EC 1.1.1.164)
long-chain-alcohol dehydrogenase (EC 1.1.1.192)

Cross-references:
RHEA: 22059
